cardiolipin biosynthesis I

Organism: Mus musculus
Source: MouseCyc (gene list; steps from MetaCyc)

Steps:
1. a CDP-diacylglycerol + sn-glycerol 3-phosphate => CMP + a phosphatidylglycerophosphate + H+ (EC 2.7.8.5; PHOSPHAGLYPSYN-RXN)
2. a phosphatidylglycerophosphate + H2O => a phosphatidylglycerol + phosphate (EC 3.1.3.27; PGPPHOSPHA-RXN)
3. 2 phosphatidylglycerol => a cardiolipin + glycerol (EC 2.7.8.41; CARDIOLIPSYN-RXN)

Genes (2): Crls1, Pgs1

Identifier: PWY-5668
Pathway class: Cardiolipin Biosynthesis
Part of: superpathway of phospholipid biosynthesis III (E. coli); superpathway of cardiolipin biosynthesis (bacteria)
Linked pathways: glycerone phosphate -> glycolysis I (from glucose 6-phosphate); a CDP-diacylglycerol -> CDP-diacylglycerol biosynthesis I
Expected taxonomic range: Bacteria
Key reactions: cardiolipin synthase
References: PMID 16738554, 22125496, 4292860, 15919996, 19054114, 8940025, 1323047, 1323035, 15778224, 1309518, 19578431, 3003065, 12232283, 10634942, 1661609, 793612

Summary (from the reference record of this pathway):
a cardiolipin is an anionic membrane phospholipid. Along with phosphatidylglycerol, the anionic lipids are important for the biogenesis and function of membranes. Cardiolipin is present in the plasma membrane of bacteria and in the mitochondrial membrane in eukaryotes.

A main difference exists between bacterial and eukaryotic cardiolipin biosynthesis; In bacteria cardiolipin is formed by the condensation of two molecules of an L-1-phosphatidyl-glycerol, while in eukaryotes it is formed from one molecule of a CDP-diacylglycerol and one molecule of an L-1-phosphatidyl-glycerol.
